Reaction: NADH (MNXM10) + methylmalonate (MNXM1572) + 2 H(+) (MNXM1) = 2-methyl-3-oxopropanoate (MNXM305) + NAD(+) (MNXM8) + H2O (WATER)
Mass and charge balanced.
Compounds:
- NADH (MNXM10; chebi:57945), C21H27N7O14P2, charge -2, SMILES NC(=O)C1=CN([C@@H]2O[C@H](COP(=O)([O-])OP(=O)([O-])OC[C@H]3O[C@@H](N4C=NC5=C4N=CN=C5N)[C@H](O)[C@@H]3O)[C@@H](O)[C@H]2O)C=CC1
- methylmalonate (MNXM1572; chebi:17453), C4H4O4, charge -2, SMILES CC(C(=O)[O-])C(=O)[O-]
- H(+) (MNXM1; mnx:PROTON), H, charge 1, SMILES [H+]
- 2-methyl-3-oxopropanoate (MNXM305; chebi:57700), C4H5O3, charge -1, SMILES CC(C=O)C(=O)[O-]
- NAD(+) (MNXM8; chebi:57540), C21H26N7O14P2, charge -1, SMILES NC(=O)C1=CC=C[N+]([C@@H]2O[C@H](COP(=O)([O-])OP(=O)([O-])OC[C@H]3O[C@@H](N4C=NC5=C4N=CN=C5N)[C@H](O)[C@@H]3O)[C@@H](O)[C@H]2O)=C1
- H2O (WATER; mnx:WATER), H2O, charge 0, SMILES [H]O[H]

The same reaction in each source database:
- BiGG: 2 H+ + Nicotinamide adenine dinucleotide - reduced + Methylmalonate = H2O H2O + Nicotinamide adenine dinucleotide + 2-Methyl-3-oxopropanoate
- ModelSEED: H2O + NAD + 3-Oxo-2-methylpropanoate = NADH + 2 H+ + Methylmalonate
- VMH: Water + Nicotinamide adenine dinucleotide + 2-methyl-3-oxopropanoate => 2 h + Nicotinamide adenine dinucleotide - reduced + Methylmalonate

Names: (S)-Methylmalonate semialdehyde:NAD+ oxidoreductase Valine, leucine and isoleucine degradation; (S)-Methylmalonate semialdehyde:NAD+ oxidoreductase; R03869; aldehyde dehydrogenase (methylmalonate semialdehyde, NAD); rxn780_p; rxn780_m; rxn780_c; aldehyde dehydrogenase (NAD(+))
EC numbers: 1.2.1.3 (aldehyde dehydrogenase (NAD(+)))
Source identifiers: BiGG r0642, BiGG r0643, ModelSEED rxn02729, ModelSEED rxn32713, ModelSEED rxn32717, ModelSEED rxn32720, VMH r0642, VMH r0643
MetaNetX MNXR105358
